# Cytochrome P450 2D6 (gene CYP2D6, UniProt P10635, HMDBP01548, locus 22q13.1); also called CYPIID6, Cytochrome P450-DB1, Debrisoquine 4-hydroxylase

Organism: Homo sapiens
EC: 1.14.14.-
Location: Peripheral membrane protein; Peripheral membrane protein; Endoplasmic reticulum membrane; Microsome membrane
General function: Involved in monooxygenase activity
Specific function: Responsible for the metabolism of many drugs and environmental chemicals that it oxidizes. It is involved in the metabolism of drugs such as antiarrhythmics, adrenoceptor antagonists, and tricyclic antidepressants.
Domains: p450 (PF00067)

## Reactions
RH+reduced flavoprotein + Oxygen = ROH+oxidized flavoprotein + Water (experimental data)

## Associated metabolites
Heme; Metoprolol; Escitalopram; Risperidone; Loratadine; Citalopram; Quetiapine; Bupropion; Ondansetron; Imipramine; Venlafaxine; Ranitidine; Clotrimazole; Diphenhydramine; Aripiprazole (PMID 19934256); Propranolol; Sertraline; Atenolol; Chlorpheniramine; Celecoxib; Donepezil; Dextromethorphan; Codeine (PMID 19817501, 6138234, 19934256); Ketoconazole; Vitamin D3 (PMID 19934256); Fluvoxamine (PMID 8968657, 10774624, 19934256); Amphetamine (PMID 19934256); Nicotine (PMID 19934256); Cevimeline (PMID 11725960, 12608011); Bortezomib (PMID 19515014, 19934256); Phentermine (PMID 19934256); Tramadol (PMID 19934256); Betaxolol (PMID 19934256); Caffeine (PMID 19934256); Pyrimethamine (PMID 19934256); 7-Hydroxyticlopidine (PMID 19515014, 19934256); Trospium (PMID 19934256); Midodrine (PMID 19934256); N-Desmethylcitalopram (PMID 8968657, 19515014); N-Desmethyleletriptan (PMID 19515014, 19934256); Nelfinavir (PMID 19934256); Indinavir (PMID 19934256); Lovastatin (PMID 19934256); Reboxetine (PMID 19934256); 12-Hydroxynevirapine (PMID 19515014, 19934256); Ranolazine; Benzatropine (PMID 19934256); Ziprasidone (PMID 19934256); Sulfanilamide (PMID 19934256); Ropinirole (PMID 18691132, 19934256); Amsacrine (PMID 19934256); Theophylline (PMID 19934256); Lidocaine (PMID 19934256); Clemastine (PMID 19934256); Atomoxetine (PMID 16142049, 19445548, 19934256); Morphine (PMID 19934256); Ropivacaine (PMID 19934256); Bupivacaine (PMID 19934256); Gefitinib (PMID 19934256); Ipratropium bromide (PMID 15350163); Methadone (PMID 19515014, 19934256); Nitrofurazone (PMID 19934256); 5-Hydroxyomeprazole (PMID 19934256); Terfenadine (PMID 19934256, 9485522); Diltiazem (PMID 19934256); Protriptyline (PMID 19934256); Chlorzoxazone (PMID 19934256); Mefloquine (PMID 19934256); Vinorelbine (PMID 19934256); Mirtazapine (PMID 11607047, 19934256, 10997935); Timolol (PMID 19934256); Palonosetron (PMID 15378559, 15102873, 16192915); Mexiletine (PMID 19934256, 9690950); Progesterone (PMID 19934256); Sorafenib (PMID 21350850); Remoxipride (PMID 19934256); Methylphenidate (PMID 19934256); Triprolidine (PMID 19934256); Prochlorperazine (PMID 19934256); Hydroxylansoprazole (PMID 19934256); Meperidine (PMID 15319333); Quinine (PMID 19934256); Chlordiazepoxide (PMID 19934256); Duloxetine (PMID 21366359, 19057238, 17121211, 19480470); Chlorpromazine (PMID 16910628, 10688273, 10901285, 11996015, 19934256); Hydroxycelecoxib (PMID 12891223, 19934256); Buspirone (PMID 19934256, 15640381); Darifenacin (PMID 16584282); Oxycodone (PMID 19934256, 15039299); Cimetidine; Haloperidol (PMID 16910628, 10688273, 19934256); Ritonavir (PMID 19515014, 19934256); Carteolol (PMID 19934256, 9342584); Lercanidipine (PMID 19934256); Erlotinib (PMID 19733976, 17575239); 4-Hydroxycyclophosphamide (PMID 19934256); Nortriptyline (PMID 18359012, 19515014, 19934256, 10354960, 9193876); Amoxapine (PMID 19746353); Zafirlukast (PMID 19934256); Hydroxyzine (PMID 9616188, 19934256); Cephalexin (PMID 19934256); Cinnarizine (PMID 19515014, 19934256); Vinblastine (PMID 19934256); Lisuride (PMID 18691132, 19934256); Doxazosin (PMID 19934256); Piperazine (PMID 19934256); Labetalol (PMID 19934256); Cisapride (PMID 19934256); Chloroquine (PMID 19934256); Bisoprolol (PMID 9523980, 9763205, 16220080, 19934256); Amodiaquine (PMID 19934256); N-desmethylimatinib (PMID 19515014); Nicardipine (PMID 19934256); Fluphenazine (PMID 19934256); Efavirenz (PMID 19934256); Nicotinic acid (PMID 19934256); Dexmedetomidine (PMID 9152607); Astemizole (PMID 19934256); Propoxyphene (PMID 19934256); Trazodone (PMID 18238857, 19934256); O-Desmethylverapamil (D-702) (PMID 19934256); Galantamine (PMID 19934256); N-Desmethyltamoxifen (PMID 20425602, 19515014, 20120834, 20120835, 15159443, 12124303, 19934256); Thioridazine (PMID 10688273, 19934256); Nicergoline (PMID 19934256); Amprenavir (PMID 19934256); Methazolamide (PMID 19934256); Delavirdine (PMID 19515014, 19934256); Tamsulosin (PMID 19934256); Paroxetine (PMID 18537577, 8968657, 9333110, 19934256); Trimipramine (PMID 8968657, 19934256); Nateglinide (PMID 19934256); Pentamidine (PMID 19934256, 12920490); Carbinoxamine (PMID 19934256); Epinastine (PMID 19934256); Tranylcypromine (PMID 15049511, 19934256); Dolasetron (PMID 16192915, 19934256, 8723743); Methimazole (PMID 19934256); Tripelennamine (PMID 9616188, 19934256); Minaprine (PMID 19934256); Biperiden (PMID 19934256); 4-Hydroxypropofol (PMID 19934256); Mifepristone (PMID 19934256); 5-O-Desmethyldonepezil (PMID 19515014, 19934256); Perphenazine (PMID 10688273, 16910628, 8689810, 9333110, 9616188, 19934256); Terbinafine (PMID 10383919, 12412819, 11475469, 10340911, 19934256); Alprenolol (PMID 19934256); Granisetron (PMID 19934256); Cocaine (PMID 19934256); Quinidine (PMID 19934256); Phenformin (PMID 19934256); Almotriptan (PMID 19934256, 15762767); Cyclobenzaprine (PMID 19934256); Tipranavir (PMID 20103582, 20147896); Mesoridazine (PMID 19934256); Maprotiline (PMID 19934256, 12071336); Zalcitabine (PMID 19934256); Isoniazid (PMID 19934256); Hydrocodone (PMID 14998425, 19934256); Pindolol (PMID 19934256); Desloratadine (PMID 19934256); Telithromycin (PMID 19934256); Formoterol (PMID 17627976, 10671910); Dopamine (PMID 19934256); Rivastigmine (PMID 19934256); Doxorubicin (PMID 19934256); Hydroxyurea (PMID 19934256); Cinacalcet (PMID 19566113, 16368445); Felodipine (PMID 19934256); Methoxyflurane (PMID 19934256); SR 49498 (PMID 19934256); Procainamide (PMID 10634131, 19934256); N-Dealkylated tolterodine (PMID 19515014, 19934256); Selegiline (PMID 19934256); Praziquantel (PMID 19934256); Oxybutynin (PMID 19934256); Promethazine (PMID 19934256, 16670408); Mequitazine (PMID 19934256); Perhexiline (PMID 19934256); Primaquine (PMID 19934256); Dimethyl sulfoxide (PMID 19934256); 6-Hydroxyfluvastatin (PMID 11523064, 11368292, 19515014, 19934256); Oxamniquine (PMID 19934256); Pimozide (PMID 19934256); Methyprylon (PMID 19934256); Miconazole (PMID 19934256); Nifedipine (PMID 19934256); Bicalutamide (PMID 15509184); Proguanil (PMID 19934256); Pioglitazone (PMID 19934256); 8-Hydroxycarvedilol (PMID 19515014, 19934256); Doxepin (PMID 15520506, 15168101, 12360109, 11037801, 19934256); Nefazodone (PMID 10445380, 19934256); Desipramine (PMID 8968657, 19934256, 11996013); Trifluoroacetic acid (PMID 19934256); Cilostazol (PMID 10702888); Itraconazole (PMID 19934256); Moclobemide (PMID 19934256); Idarubicin (PMID 19934256); Propafenone (PMID 8423765, 19934256); Domperidone (PMID 19934256); Pergolide (PMID 18691132, 19934256); Dexfenfluramine (PMID 19934256); Oxymorphone (PMID 20642550, 20590587, 16678548); Acebutolol (PMID 19934256); Flecainide (PMID 19934256); Captopril (PMID 19934256); Rifapentine (PMID 19934256); Lomustine (PMID 19934256); Halofantrine (PMID 19934256); Encainide (PMID 19934256); Saquinavir (PMID 19934256); Metoclopramide (PMID 19934256); Dexamethasone (PMID 19934256); L-Dopa (PMID 19934256); Clomipramine (PMID 19934256); Bepridil (PMID 19934256); Paliperidone (PMID 15767244); Arformoterol (PMID 17627976, 10671910); Yohimbine (PMID 19934256); Methotrimeprazine (PMID 19934256); Tiotropium (PMID 19934256); Ciclesonide (PMID 16435573); N-Desmethylaminopyrine (PMID 19515014, 19934256); Ajmaline (PMID 19934256); Aprindine (PMID 19934256); 3-Hydroxymethylantipyrine (PMID 19934256); Glutethimide (PMID 6496244, 18818183); Ethylmorphine (PMID 7654478, 19934256); Ethyl p-anisate; Dextroamphetamine (PMID 19934256); Methamphetamine (PMID 19934256); Oxprenolol (PMID 19934256); Lopinavir (PMID 19934256); Hydroxychloroquine (PMID 19934256, 10848718); Pipotiazine (PMID 19902987, 15797796); Thiothixene (PMID 19934256); Zuclopenthixol (PMID 19934256); 6-Hydroxymethyletoricoxib (PMID 19515014, 19934256); Rutin (PMID 19934256); Niacinamide (PMID 19934256); Flunarizine (PMID 19515014, 19934256); Tetrabenazine (PMID 20442355); Nebivolol (PMID 19934256); Nilotinib (PMID 20810928, 19108785); Trabectedin (PMID 19515014, 19934256); Rotigotine (PMID 18691132); Sertindole (PMID 19934256); Mianserin (PMID 12143142, 19934256); Temsirolimus; Vilazodone; Mepyramine (PMID 19934256); Artemether (PMID 19934256); Dexmethylphenidate (PMID 19934256); Fesoterodine (PMID 19000553, 21545485, 19347334, 19761716); Lumefantrine; Sulfaphenazole (PMID 19934256); Oxygen; Water

## Pathways
Acetaminophen Metabolism Pathway (SMP00640); Celecoxib Action Pathway (SMP00096); Celecoxib Metabolism Pathway (SMP00644); Citalopram Action Pathway (SMP00424); Citalopram Metabolism Pathway (SMP00627); Clomipramine Metabolism Pathway (SMP00639); Codeine Action Pathway (SMP00405); Codeine Metabolism Pathway (SMP00621); Desipramine Action Pathway (SMP00423); Desipramine Metabolism Pathway (SMP00626); Doxepin Metabolism Pathway (SMP00641); Drug metabolism - cytochrome P450 (map00982); Fluoxetine Action Pathway (SMP00426); Fluoxetine Metabolism Pathway (SMP00646); Imipramine Action Pathway (SMP00422); Imipramine Metabolism Pathway (SMP00625); Metabolism of xenobiotics by cytochrome P450 (map00980); Methadone Action Pathway (SMP00408); Methadone Metabolism Pathway (SMP00624); Nevirapine Metabolism Pathway (SMP00642); Serotonergic synapse (map04726); Tamoxifen Action Pathway (SMP00471); Tamoxifen Metabolism Pathway (SMP00606); Tramadol Metabolism Pathway (SMP00637); Venlafaxine Metabolism Pathway (SMP00636)

## Gene Ontology
Biological process: arachidonic acid metabolic process; xenobiotic metabolic process; steroid metabolic process; oxidative demethylation; dopamine metabolic process; coumarin metabolic process; monoterpenoid metabolic process; alkaloid catabolic process; response to organic substance; drug catabolic process; isoquinoline alkaloid metabolic process; negative regulation of binding; negative regulation of cellular organofluorine metabolic process; small molecule metabolic process
Cellular component: mitochondrion; endoplasmic reticulum membrane
Function: electron carrier activity; iron ion binding; monooxygenase activity; heme binding; oxidoreductase activity; transition metal ion binding; oxidoreductase activity, acting on paired donors, with incorporation or reduction of molecular oxygen, reduced flavin or flavoprotein as one donor, and incorporation of one atom of oxygen; catalytic activity; binding; ion binding; metal ion binding; cation binding
Molecular function: arachidonic acid monooxygenase activity; drug binding; steroid 21-monooxygenase activity; aromatase activity; heme binding; monooxygenase activity; electron carrier activity; iron ion binding
Process: oxidation reduction; metabolic process

## References
PMID 15489334, PMID 10591208, PMID 15469410, PMID 3410476, PMID 3123997, PMID 2574001, PMID 15768052, PMID 16352597, PMID 1844820, PMID 8287064, PMID 7845481, PMID 7868129, PMID 8971426, PMID 8655150, PMID 9241659, PMID 10064570